Pathway: D-alanine biosynthesis
Organism: Actinobacillus pleuropneumoniae serotype 5b (strain L20)

Class: Amino-acid biosynthesis

Sub-pathway: D-alanine from L-alanine
Step 1 of 1: Alanine racemase, gene alr (APL_0252), UniProt A3MYX4, EC 5.1.1.1
  L-alanine = D-alanine [RHEA:20249]
  Cofactors: pyridoxal 5'-phosphate
  Function: Catalyzes the interconversion of L-alanine and D-alanine. May also act on other amino acids.
  Evidence for the pathway: by sequence model
